Illustration describing the role of HPV E6/E7 oncogenes and HPV E6/E7 siRNA with cisplatin (CDDP) plus paclitaxel (PTX) therapy on HPV-infected cervical cancer cell fates
Effect of HPV E6/E7 siRNA with Chemotherapeutic Agents on the Regulation of TP53/E2F Dynamic Behavior for Cell Fate Decisions. Nirmal Rajasekaran, et al. Neoplasia. 2017 Oct;19(10):735-749. PMC5570578, F7

Illustration describing the role of HPV E6/E7 oncogenes and HPV E6/E7 siRNA with cisplatin (CDDP) plus paclitaxel (PTX) therapy on HPV-infected cervical cancer cell fates. HPV-E6 and E7 bind to TP53 and RB (tumor suppressors proteins) and degrade the protein, respectively, leading to repression of p21 (p21WAF1/Cip1) and facilitating free E2Fs through the activation of cyclin/CDK complexes. As a result of triple combination therapy, inactivation of TP53 and RB/E2F pathway is prevented, and TP53, p21, and hypophosphorylated RB (pRB) protein level increases. Overall, high level of TP53 results in cell cycle arrest and cell proliferation inhibition. Arrows indicate a positive effect, while flat lines indicate inhibition.

Text mining of the figure suggests these Homo sapiens genes: TP53, CDK2, ATR, ATM
